A lipid-related gene of Arabidopsis thaliana (LIPID MAPS Proteome Database).

EC Number: 2.3.1.225
Catalytic Activity: Palmitoyl-CoA + [protein]-L-cysteine = [protein]-S-palmitoyl-L-cysteine + CoA.
Function: Palmitoyl acyltransferase. {ECO:0000250}.
Similarity: Belongs to the DHHC palmitoyltransferase family. {ECO:0000305}.
Similarity: Contains 1 DHHC-type zinc finger. {ECO:0000255 PROSITE-ProRule:PRU00067}.
Subcellular Location: Golgi apparatus, trans-Golgi network membrane {ECO:0000305}; Multi-pass membrane protein {ECO:0000305}.
GO function: protein-cysteine S-palmitoyltransferase activity (IEA); zinc ion binding (IEA)
GO component: Golgi apparatus (IDA); integral component of membrane (IEA)
Domains: Zinc finger, DHHC-type, palmitoyltransferase

Name of this entry: AT3G60800, DHHC-type zinc finger family protein (Arabidopsis thaliana).